GUP1, Gup1p (Saccharomyces cerevisiae S288c)
============================================

Lipid-related gene in the LIPID MAPS Proteome Database (LMP007177). Gene ID 852796. UniProt P53154.

Synonyms: -
Alternate names: Gup1p
Function: Involved in active uptake of glycerol driven by electrogenic proton symport. {ECO:0000269 PubMed:10931309}.
Similarity: Belongs to the membrane-bound acyltransferase family. {ECO:0000305}.
Subcellular Location: Membrane {ECO:0000305}; Multi-pass membrane protein {ECO:0000305}.
GO function: O-acyltransferase activity (IMP); symporter activity (IEA)
GO process: glycerol catabolic process (IMP); glycerol transport (IMP); GPI anchor biosynthetic process (IMP)
GO component: endoplasmic reticulum (IDA); integral component of membrane (IEA); membrane (IDA); plasma membrane (IDA)
Domains: Membrane bound O-acyl transferase, MBOAT